Reaction: 9 NADH + 10 acetyl-CoA + 6 FADH2 + 21 H(+) = (11Z,14Z,17Z)-eicosatrienoyl-CoA + 6 FAD + 9 CoA + 9 NAD(+) + 9 H2O
Mass and charge balanced.

The same reaction in each source database:
- BiGG: 10 Acetyl-CoA + 6 Flavin adenine dinucleotide reduced + 9 H+ + 9 Nicotinamide adenine dinucleotide - reduced = 9 Coenzyme A + 6 Flavin adenine dinucleotide oxidized + 9 H2O H2O + 9 Nicotinamide adenine dinucleotide + 11Z,14Z,17Z-Eicosatrienoyl Coenzyme A
- VMH: 9 Water + 9 Nicotinamide adenine dinucleotide + 9 Coenzyme A + 6 Flavin adenine dinucleotide oxidized + 11Z,14Z,17Z-Eicosatrienoyl Coenzyme A => 9 h + 9 Nicotinamide adenine dinucleotide - reduced + 10 Acetyl-CoA + 6 Flavin adenine dinucleotide reduced

Names: Enoyl Coenzyme A Hydratase

Source identifiers: BiGG HMR_3431, VMH HMR_3431
MetaNetX MNXR158702
